2-nitrophenol degradation

Organisms with evidence: Pseudomonas putida B2
Source: MetaCyc

Steps:
1. 2-nitrophenol + oxygen + 2 NADPH + 2 H+ => catechol + nitrite + H2O + 2 NADP+ (EC 1.14.13.31; 2-NITROPHENOL-2-MONOOXYGENASE-RXN)
   enzyme: 2-nitrophenol 2-monooxygenase, gene not recorded; activated by Mn2+ (allosteric), Mg2+ (allosteric); inhibited by 2,4-dinitrophenol (competitive)

Identifier: PWY-5636
Synonyms: ortho-nitrophenol degradation; o-nitrophenol degradation
Pathway class: 2-Nitrophenol Degradation
Expected taxonomic range: Bacteria
References: PMID 14114131, 13093710, 3752997, 3350791

Summary:
Nitroaromatic compounds are found in many pesticides, dyes, explosives, and solvents, and they also serve as precursors for the production of aminoaromatic derivatives. Because of their common usage, nitroaromatic compounds have become pollutants in rivers, wastewaters, groundwaters, pesticide-treated soils, and the atmosphere. 2-nitrophenol (ONP) and 2,4-dinitrophenol have been listed as priority pollutants by the U.S. Environmental Protection Agency [Callahan79].

Degradation of 2-nitrophenol by Pseudomonas has been reported several times in the literature [PMID 13093710, 14114131]. A Pseudomonas putida strain that grew on 2-nitrophenol and m-nitrophenol as sole sources of carbon and nitrogen was isolated from soil by Zeyer and Kearney [Zeyer84]. Growing and resting cells degraded 2-nitrophenol and released nitrite. Experiments with a cell-free system demonstrated that the organism possessed an inducible enzyme that degraded 2-nitrophenol to nitrite and catechol [Zeyer84]. The later was further degraded via 3-oxoadipate by the ortho-cleavage system (see catechol degradation III (ortho-cleavage pathway) [PMID 3752997].

The responsible enzyme, 2-nitrophenol 2-monooxygenase, has been purified and characterized [PMID 3350791].
